Automatic matches of the figure's words to Homo sapiens gene names (unchecked): APAF1, CASP1, CASP2, CASP4, CASP5, CASP6, CASP8, CASP9, CASP10, CASP12, CASP14, CASP3, CASP7, BAX, SOD2, SOD2-OT1, HAGH, AKT1, AKT2, AKT3

Caption: Oleuropein induces apoptosis in NSCLC A549 cells through mitochondrial glyoxalase 2 (Glo2). Oleuropein induces (→) SOD2 upregulation and consequent scavenging (⊣) of superoxide anion O2·-. The depletion of O2·- inhibits (⊣) the Akt signaling pathway that, in turn, induces (→) the upregulation of mitochondrial Glo2 expression. Glo2 interacts with the proapoptotic protein Bax activating apoptosis through the intrinsic pathway [cytochrome c (Cyt c) release from the mitochondrion, activation of Apaf-1, and eventually caspase-3 activation].
Paper: Oleuropein-Induced Apoptosis Is Mediated by Mitochondrial Glyoxalase 2 in NSCLC A549 Cells: A Mechanistic Inside and a Possible Novel Nonenzymatic Role for an Ancient Enzyme. Cinzia Antognelli, et al. Oxid Med Cell Longev. 2019;2019:8576961. PMC6679873, F6
Pathway figure: Oleuropein induces apoptosis in NSCLC A549 cells through mitochondrial glyoxalase 2 (Glo2)
